MNXR202652: reaction in the MetaNetX namespace

Reaction: (2S)-2-hydroxybut-3-enenitrile = acrolein + hydrogen cyanide
Mass and charge balanced.
Compounds:
- (2S)-2-hydroxybut-3-enenitrile (MNXM1379841; chebi:197356), C4H5NO, charge 0, SMILES C=C[C@H](O)C#N
- acrolein (MNXM2345; chebi:15368), C3H4O, charge 0, SMILES C=CC=O
- hydrogen cyanide (MNXM727657; chebi:18407), CHN, charge 0, SMILES [H]C#N

The same reaction in each source database:
- Rhea 77411: acrolein + hydrogen cyanide = (2S)-2-hydroxybut-3-enenitrile
